HIF1A (Homo sapiens): relations recorded in Comparative Toxicogenomics Database
Gene-to-gene relations here were derived automatically, often by joining two papers through a shared chemical. They need not mean that one gene acts on the other.

HIF1A catalyses a step that follows the step catalysed by AGT [PMID 12869368, 22349312]; CYP2A6 [PMID 11376561, 17066447, 18212800]; GH1 [PMID 17311540, 17324600, 22349312]; IFNA1 [PMID 16568373, 17066447]; IFNA13 [PMID 16568373, 17066447]; IFNG [PMID 16568373, 17066447]; SLC31A1 [PMID 17066447, 25594011]; SOD2 [PMID 19917352, 22349312]; TNFSF10 [PMID 11750847, 17066447]; TRPV4 [PMID 19666518, 22349312].
HIF1A catalyses a step that precedes the step catalysed by ABCC4 [PMID 20042640, 22155354, 27659809]; APP [PMID 20042640, 28721267]; CGA [PMID 20042640, 21251947, 25016925]; CYP4A11 [PMID 20042640, 23747687]; EGFR [PMID 16213893, 20042640]; F2 [PMID 20042640, 26385185]; IL1B [PMID 11882577, 12681956, 15180920, 17605605, 20042640, 21878375 and 2 more]; IL4 [PMID 19767084, 20042640, 23688403]; PLA2G4A [PMID 20042640, 20850495]; PTGS2 [PMID 18187276, 20042640, 20850495, 21913898]; TNF [PMID 16784723, 17192516, 18549505, 20042640, 21334316, 32613688].
HIF1A changes the state of ATF1 [PMID 12164941, 20042640]; ATF3 [PMID 20042640, 30409902]; BAX [PMID 20042640]; CASP3 [PMID 20042640, 25094029, 34717917, 35248696]; CASP8 [PMID 34717917]; CASP9 [PMID 20042640, 25094029]; CCL2 [PMID 20042640, 21913898, 28973481]; CCL3 [PMID 20042640, 21913898]; CCL4 [PMID 20042640, 21913898]; CDC25C [PMID 34648812]; CDK1 [PMID 34648812]; COL1A1 [PMID 23423382]; COL7A1 [PMID 30381462]; CREB1 [PMID 12164941, 20042640]; CXCL1 [PMID 18832182]; CXCL10 [PMID 20042640, 21913898]; CXCL5 [PMID 18832182]; CXCL8 [PMID 17709599, 18832182, 20042640, 21533553, 23526216, 28973481]; CYP19A1 [PMID 19001523, 20042640, 20351196, 30409902]; DDIT3 [PMID 17709599, 20042640]; EP300 [PMID 20042640, 30409902]; ESRRA [PMID 20042640, 20351196]; HPGD [PMID 20042640, 25526675]; ICAM1 [PMID 28973481]; IL12A [PMID 11369638, 20042640].
HIF1A changes the state of IL12B [PMID 11369638, 20042640]; IL13 [PMID 15788148, 20042640]; IL4 [PMID 15788148, 20042640]; IL5 [PMID 15788148, 20042640]; IL6 [PMID 15379866, 17312168, 20042640, 20388727, 20600219, 21533553 and 1 more]; MAPK1; MAPK3; MMP9 [PMID 19880272, 20042640]; MYC [PMID 20046830]; NOTCH1 [PMID 25108166]; NR2F2 [PMID 19001523, 20042640]; NR5A1 [PMID 19001523, 20042640]; PARP1 [PMID 19289254, 20042640, 25981168, 35248696]; PTGDR [PMID 9579725, 20042640, 27636113]; PTGER1 [PMID 20042640, 20335389]; PTGER2 [PMID 20042640, 27636113, 30102254]; PTGER3 [PMID 17242161, 20042640, 30102254]; PTGS2 [PMID 12164941, 20042640]; PTK2 [PMID 12837940, 16396944, 20042640]; RELA [PMID 27287256]; SIRT1 [PMID 20042640, 30409902]; STAR [PMID 19001523, 20042640]; TNF [PMID 15379866, 20042640, 20388727, 21803157, 21913898, 25866079]; TP53 [PMID 18446786, 20042640, 27287256, 30381462]; VEGFA [PMID 18832182, 19263519, 20042640].
HIF1A changes the state of WT1 [PMID 19001523, 20042640].
HIF1A controls consumption of diquat [PMID 19744167]; paraquat [PMID 19744167].
HIF1A controls expression of ABCB1 [PMID 12067980, 29341321]; ABCC1 [PMID 29341321]; ACE [PMID 28973481]; ACTA2 [PMID 26781174]; AGT [PMID 19211927, 28973481]; AGTR1 [PMID 28973481]; ALDOA [PMID 8816435, 8955077, 9436976, 11739637, 14645546]; BACE1 [PMID 19196431]; BAX [PMID 20206160, 25108166, 29341321]; BBC3 [PMID 19410601]; BCL2 [PMID 25108166, 29341321, 30448556]; BIRC5 [PMID 16628086]; BNIP3 [PMID 12879018, 19410601, 25100165, 25981168, 28552779]; CA9 [PMID 11156414, 12615703, 15184875, 20042640, 25351418, 28552779]; CBR1 [PMID 24975222]; CCN2; CCNB1 [PMID 34648812]; CCND1 [PMID 34717917]; CD36 [PMID 19640849]; CD44 [PMID 25805230]; CDH1 [PMID 22340517, 22648416, 35248696]; CDH2; CDH5 [PMID 31953908]; CDKN1A [PMID 19958256, 28552779]; CDKN1B [PMID 28552779].
HIF1A controls expression of COL7A1 [PMID 30381462]; CPT1A [PMID 24503013]; DDIT4 [PMID 17307335]; ENO1 [PMID 8955077, 9436976, 27287256]; ENTPD1 [PMID 27899277]; EPAS1 [PMID 25805230]; EPO [PMID 7836384, 8387214, 8408001, 8663540, 8917528, 9027736 and 4 more]; FASN [PMID 24503013, 29476730]; FN1 [PMID 22648416]; FOXO3 [PMID 25108166]; FTL [PMID 33969609]; HK2 [PMID 9436976, 27287256]; HMMR-AS1 [PMID 35179300]; HMOX1 [PMID 9038135, 27286880]; ICAM1; IGF2 [PMID 25100165]; IGFBP3 [PMID 20042640]; KDM3A [PMID 20881000]; KDR [PMID 31953908]; LAMC2 [PMID 30381462]; LDHA [PMID 8955077, 9632793, 11739637, 14645546, 30448556]; MCL1 [PMID 15611089]; MIR21 [PMID 29501572]; MME [PMID 23138928]; MMP2 [PMID 22340517].
HIF1A controls expression of MUC5AC [PMID 21544845]; NANOG [PMID 25805230]; NDRG1 [PMID 14645546, 15341671]; NEK8 [PMID 25451921]; NMBR; NOD2 [PMID 23880069]; NT5E [PMID 12370277, 27899277]; OCLN; P4HA1 [PMID 23423382]; P4HA2 [PMID 23423382]; PDK1 [PMID 30448556]; PECAM1 [PMID 31953908]; PFKFB3 [PMID 15466858, 30448556]; PFKFB4; PFKL [PMID 8089148, 30448556]; PGK1 [PMID 9436976, 10353251, 14645546, 23958427, 30448556]; PKM [PMID 9436976, 14645546, 30448556]; PLIN2 [PMID 14645546, 34648812]; PLOD2 [PMID 23423382]; POU5F1 [PMID 25805230]; PPARA [PMID 29476730]; PPARGC1A [PMID 24503013]; PROM1 [PMID 25805230]; PTEN [PMID 29501572]; PTGS2 [PMID 18832182, 20042640].
HIF1A controls expression of S100A1 [PMID 24244340]; SCD [PMID 24503013, 29476730]; SELE [PMID 28973481]; SENP1 [PMID 31953908]; SERPINE1 [PMID 11504687, 11877282, 18424783]; SERPINH1 [PMID 11739637]; SLC19A2 [PMID 34998824]; SLC19A3 [PMID 34998824]; SLC2A1 [PMID 9436976, 14645546, 15280364, 17442736, 30448556]; SLC2A3 [PMID 9436976, 17442736]; SLC2A4 [PMID 27287256]; SLC31A1 [PMID 24614111]; SLC44A4 [PMID 34998824]; SLC51A [PMID 24703425]; SNAI1 [PMID 22340517]; SORL1 [PMID 23486467]; SOX2 [PMID 25805230]; SREBF1 [PMID 24503013, 29476730, 34648812]; STC2 [PMID 18394600]; TJP1 [PMID 26781174]; TP53 [PMID 19410601, 25108166]; TRPC1 [PMID 30831131]; TRPC6 [PMID 30831131]; USP28 [PMID 20046830]; VEGFA [PMID 8756616, 8816435, 8917528, 11739637, 14645546, 14744778 and 16 more].
HIF1A controls expression of VIM [PMID 35248696]; VWF [PMID 31953908].
HIF1A controls production of prostaglandin E2 [PMID 20042640].
HIF1A has its expression controlled by AKT1 [PMID 18924134, 26530725]; CAT [PMID 16678800, 21687637]; CGB3 [PMID 18591213]; CGB5 [PMID 18591213]; CGB8 [PMID 18591213]; CHRNA5 [PMID 24793809]; CTNNB1 [PMID 34900531]; CTNNBIP1 [PMID 34900531]; DUSP10 [PMID 29165873]; EGF; EGLN1 [PMID 21134392]; EPAS1 [PMID 25805230]; ERBB2 [PMID 32890875]; ERN1 [PMID 28973481]; FGF2; G3BP1 [PMID 32406909]; HIF1A-AS1 [PMID 33656867]; HMOX1 [PMID 27297870, 37563788]; HSPA9 [PMID 33880675]; IGF1 [PMID 16499871]; IL1B; IL6; INS [PMID 22537771]; KAT2B [PMID 30409902]; KDR [PMID 23144690].
HIF1A has its expression controlled by MALAT1 [PMID 27287256]; MIR143 [PMID 23748240]; MIR184 [PMID 35690295]; NAT10 [PMID 32638257]; NFE2L2 [PMID 27286880, 27297870]; NFKB1 [PMID 17912235]; NOX4 [PMID 27286880]; NR1I2 [PMID 21127053]; PDK4 [PMID 25630799]; PIK3R1 [PMID 19640849]; PKM [PMID 22245592]; PPARG [PMID 32917723]; PRKAA1 [PMID 16678800]; PRKCD [PMID 11424089]; PTEN [PMID 19808899]; PTGER1 [PMID 20335389]; PTGES [PMID 20042640]; PTGS2 [PMID 15735682]; ROCK1 [PMID 30831131]; ROCK2 [PMID 30831131]; SENP1 [PMID 31953908]; SIRT1 [PMID 22245592, 26174951, 26768367, 30409902]; SIRT3 [PMID 29800573]; ST6GAL1 [PMID 29475939]; TGFB1 [PMID 32980322].
HIF1A has its expression controlled by TGFB2 [PMID 32980322]; TNF [PMID 30547786]; TNFSF10 [PMID 19509267]; TP53 [PMID 16527254, 29690507]; TYMP [PMID 15841086]; VEGFA [PMID 16499871, 23144690]; VHL [PMID 18682687, 19263519, 35504338]; XBP1 [PMID 28973481].
HIF1A has its state changed by ABCB1 [PMID 15112361, 15861398, 17973296, 19714248, 20153296]; ABCG2 [PMID 10866824, 19232821, 19714248, 35504338, 37660740]; ACE [PMID 14738173, 30409902]; ADRB2 [PMID 17369603, 30409902]; AGL [PMID 24700805, 25192544]; AHR [PMID 8738555, 25192544]; AKR1B1 [PMID 19714248, 37257577]; ANXA1 [PMID 21777521, 30409902]; AQP7 [PMID 11972053, 32406909]; AQP9 [PMID 11972053, 19341753, 32406909]; AS3MT [PMID 28537708, 32406909]; BCL2 [PMID 15449323, 19263519]; CA1 [PMID 11739637, 23720494]; CAT [PMID 10899936, 30409902]; CES1 [PMID 18394600, 18499340]; COMMD1; CTSL [PMID 23968587, 32406909]; CXCL8 [PMID 20228066, 28238931]; CYP1A2 [PMID 10939628, 12814970]; CYP1B1 [PMID 10939628, 15479032, 19666078, 20153296]; D2HGDH [PMID 15609246, 19263519]; DEK [PMID 25192544, 28558019]; DUSP1 [PMID 21911040, 30409902]; EGF [PMID 1502195, 11739637, 17805209, 30409902]; EGLN1 [PMID 11292861, 11292862, 11595184, 11598268, 12351678, 12615973 and 13 more].
HIF1A has its state changed by ESR1 [PMID 10866824, 25192544, 31520823, 31689473, 35504338]; FAM66C [PMID 25192544, 34418280]; FGF20 [PMID 12360478, 30409902]; FGF21 [PMID 15902306, 25192544]; G3BP1 [PMID 25192544, 35945655]; GCLC [PMID 10866824, 35504338]; GSTM2 [PMID 10905636, 30409902]; GSTM3 [PMID 10905636, 30409902]; GSTO1 [PMID 16930657, 32406909]; HIF1AN [PMID 11641274, 11823643, 12042299, 12080085, 12615973, 14701857 and 2 more]; HIPK2 [PMID 19128456]; HMOX1 [PMID 19428335, 22155307, 30409902]; HNF1B [PMID 25192544, 32623698]; HPGD [PMID 19584167, 30409902]; HSPA1A [PMID 20228066, 31730894]; HSPA1B [PMID 11739637, 16513158]; IFNA1 [PMID 11739637, 16005709]; IFNA13 [PMID 11739637, 16005709]; IFNG [PMID 11739637, 19306086]; IGF1 [PMID 25192544, 29330302]; IL10 [PMID 7582491, 12548226, 30409902]; IL1A [PMID 1502195, 8218930, 9278552, 11739637, 15167967, 21513769 and 1 more]; IL1B [PMID 1502195, 1515551, 7582491, 9266823, 11229466, 11739637 and 27 more]; IL6 [PMID 11739637, 16513158, 20471814, 21333594]; INS [PMID 3511099, 7956951, 8725009, 8895337, 9589670, 11162573 and 20 more].
HIF1A has its state changed by KAT2B [PMID 30409902]; KCND2 [PMID 25192544, 34418280]; LEP [PMID 10965932, 11739637]; LPL [PMID 20628023, 25192544]; MALAT1 [PMID 27287256]; MCOLN1 [PMID 11739637, 20864526]; MIR182 [PMID 11739637, 22045813]; MIR183 [PMID 11739637, 22045813]; MIR23B [PMID 25192544, 34418280]; MIR96 [PMID 11739637, 22045813]; MT1A [PMID 10866824, 22995156, 35504338]; MT2A [PMID 10866824, 20303360, 21328412, 35504338]; NAT2 [PMID 25192544]; NBDY [PMID 11739637, 23720494]; NGB [PMID 11739637, 19154338]; NOS2 [PMID 21147091, 30409902]; NR0B2 [PMID 22062806, 25192544]; NR1I2 [PMID 24204015, 25192544, 26616219]; NUPR1 [PMID 16822955, 25192544]; P4HTM; PDGFA [PMID 19201774, 30409902]; PKM [PMID 22574221, 25192544]; PLD1 [PMID 17640750, 30409902]; PLD2 [PMID 17640750, 30409902]; PNP [PMID 12928150, 19248796, 32406909].
HIF1A has its state changed by PON2 [PMID 16185677, 25192544]; PPARA [PMID 20404010, 25192544]; PPARG [PMID 25192544, 32623698]; PPCDC [PMID 11739637, 23720494]; PSEN1 [PMID 11739637, 21239495]; PTGES [PMID 17369862, 19428335, 20042640, 30409902]; PTGES2 [PMID 30409902]; PTGS1 [PMID 10231640, 10718109, 14508638, 16894348, 17084486, 19751497 and 1 more]; PTGS2 [PMID 7575673, 8621535, 8662662, 9266823, 9705326, 10231640 and 55 more]; RBP4 [PMID 25192544, 31228551]; RETN [PMID 14671216, 25192544]; RNASEL [PMID 24651439, 25192544]; SGK2 [PMID 24204015, 25192544]; SIRT1 [PMID 20844277, 23257246, 30409902]; SLC11A2 [PMID 10866824, 11739637, 12388109, 19306086, 22562489, 28904291 and 1 more]; SLC22A1 [PMID 17973296, 20153296, 24947867]; SLC22A4 [PMID 19714248, 37453608]; SLC22A5 [PMID 19714248, 37453608]; SLC22A6 [PMID 10939628, 21244849]; SLC23A1 [PMID 19263519, 20519558]; SLC23A2 [PMID 19263519]; SLC29A4 [PMID 19714248, 37453608]; SLC2A1 [PMID 21265952, 23615963, 25192544]; SLC30A1 [PMID 11739637, 18615482]; SLC30A2 [PMID 11739637, 17065149, 17126599, 17349999, 19494234, 19496757].
HIF1A has its state changed by SLC30A3 [PMID 11739637, 17349999]; SLC30A5 [PMID 11739637, 17234632]; SLC30A8 [PMID 11739637, 16984975]; SLC31A1 [PMID 20935474, 25594011]; SLC39A1 [PMID 11301334, 11739637, 12888280, 14525987, 15322118, 17126599 and 1 more]; SLC39A14 [PMID 10866824, 28904291, 35504338]; SLC39A4 [PMID 11739637, 12801924, 14709598, 15322118, 17126599, 17202136]; SLC39A6 [PMID 11739637, 12839489, 17126599, 18272141]; SLC39A8 [PMID 10866824, 11739637, 18390834, 22345571, 26102734, 34822840 and 1 more]; SLC47A1 [PMID 10866824, 27871888, 35504338]; SLC47A2 [PMID 10866824, 27871888, 35504338]; SLC5A1 [PMID 23927891, 25192544]; SLC9A1 [PMID 19714248]; SLCO1A2 [PMID 17973296, 20153296, 24947867]; SLCO1B1 [PMID 16479312, 17973296, 20153296, 24947867, 32406909]; SLCO1B3 [PMID 17973296, 20153296, 24947867]; SLCO2A1 [PMID 17973296, 20153296, 24947867]; SLCO2B1 [PMID 17973296, 20153296, 24947867]; SLCO5A1 [PMID 17973296, 20153296, 24947867]; SOD2 [PMID 14514642, 30409902]; STAT1 [PMID 19403854]; TNF [PMID 1515551, 1993070, 7532385, 7956951, 9576062, 10866824 and 19 more]; TP53 [PMID 17498666]; TRPM7 [PMID 10866824, 11739637, 30770447, 32080757, 35504338]; TRPV5 [PMID 10866824, 11739637, 23968883, 35504338].
HIF1A has its state changed by TRPV6 [PMID 10866824, 11739637, 21146870, 23968883, 35504338]; VEGFA [PMID 21681689, 30409902]; VHL [PMID 11292861, 11292862, 11598268, 12351678, 12615973, 12788921 and 12 more]; YWHAZ [PMID 25192544, 35945655].
HIF1A is affected by (+)-catechin [PMID 24763279, 35883890]; (-)-epigallocatechin 3-gallate [PMID 16005427, 20346928, 36162953]; (-)-noscapine [PMID 16596621]; (R)-adrenaline [PMID 36423730]; 1,10-phenanthroline [PMID 19502547]; 1,2,5,6,9,10-hexabromocyclododecane [PMID 36572169]; 1,4-benzoquinone [PMID 30448556]; 1,4-phenylenediamine [PMID 16314067]; 1-methylphenanthrene [PMID 17690111]; 1-nitropyrene [PMID 19041380]; 15-deoxy-delta(12,14)-prostaglandin J2 [PMID 17658243]; 17beta-estradiol [PMID 15774498, 31614463, 36774993, 37080528]; 2,2'-bipyridine [PMID 18674879]; 2,3,7,8-tetrachlorodibenzodioxine [PMID 18072750, 18343893, 21570461, 22298810, 24058054, 24680724 and 1 more]; 2-(2-amino-3-methoxyphenyl)chromen-4-one [PMID 14695184, 15169887, 15631803, 16227395, 16527254, 17015263 and 3 more]; 2-methoxy-17beta-estradiol [PMID 28624453]; 27-Hydroxycholesterol [PMID 27856279, 33880675]; 3,3',4,4',5-pentachlorobiphenyl [PMID 24916446]; 3,3',5-triiodo-L-thyronine [PMID 15507505]; 3-methyladenine [PMID 18927491]; 4-hydroxy-17beta-estradiol [PMID 15050414]; 5-aza-2'-deoxycytidine [PMID 18394600]; 5-chloro-7-iodoquinolin-8-ol [PMID 16973622, 19502547, 19679656]; 5-fluorouracil [PMID 17066447, 27163855]; 7,12-dimethyltetraphene [PMID 19502547].
HIF1A is affected by 8-bromo-3',5'-cyclic GMP [PMID 29165873]; 9-aminoacridine [PMID 19502547]; ATP [PMID 23624237]; Aluminum [PMID 16979867]; Amino Acids [PMID 21036805]; Arsenic [PMID 16386771, 29248574]; Arsenic Trioxide [PMID 12482858, 15888669, 16330433, 19769630, 19825857, 20458559 and 3 more]; Benzo[k]fluoranthene [PMID 19502547]; CGP 52608 [PMID 28238834]; Chitosamine [PMID 19254699, 22020377]; Copper [PMID 16973622, 17339407, 30911355]; Crystal violet lactone [PMID 19502547]; Delta(9)-tetrahydrocannabinol [PMID 32103029]; Dictamnine [PMID 30266538]; Dihydrotanshinone I [PMID 26282490]; Dithiothreitol [PMID 14695184, 17658243]; EPZ015666 [PMID 31712395]; FREE Fe [PMID 12393473, 16877034, 17364964, 17973296, 19263519, 19729006]; Fusaric acid [PMID 31654802]; Galactose [PMID 31654802]; Genipin [PMID 29630948]; Glucosamine [PMID 19254699, 22020377]; Glucose [PMID 19228841, 23108914, 25192544, 26891083, 28400208, 31654802 and 2 more]; Iodine aqueous [PMID 29673971]; Iron [PMID 12393473, 16877034, 17364964, 17973296, 19263519, 19729006].
HIF1A is affected by KN-93 [PMID 19647009]; L-ascorbic acid [PMID 16288478, 17364964, 17382205, 19074761, 19263519, 24188932]; L-mimosine [PMID 24349381, 25469848]; LY294002 [PMID 11424089, 14726529, 15050414, 15213310, 15631803, 16227395 and 15 more]; Lactic Acid [PMID 30851411]; Manganese [PMID 16386771, 17175027]; N(gamma)-nitro-L-arginine methyl ester [PMID 28624453]; N,N,N',N'-tetrakis(2-pyridylmethyl)ethylenediamine [PMID 16579968, 16973622]; N-acetyl-L-cysteine [PMID 10866824, 11641398, 11886167, 13679210, 17015263, 17066447 and 9 more]; N-benzyloxycarbonyl-L-leucyl-L-leucyl-L-leucinal [PMID 11980636, 15878343, 17764071, 17973296, 18682687, 19254699 and 22 more]; N-methyl-4-phenylpyridinium [PMID 12062197, 20546814, 25234470, 26768367, 30686998]; N-oxalylglycine [PMID 35504338]; NS-398 [PMID 16527254]; Nicotine [PMID 24793809]; PP2 [PMID 15735682]; PhIP [PMID 22307971]; Radon [PMID 32198912]; Resveratrol [PMID 12002526, 15297429, 16227395, 17473185, 17919812, 18674879 and 12 more]; Rhein [PMID 21457705]; Rosiglitazone [PMID 21926265]; S-(1,2-dichlorovinyl)-L-cysteine [PMID 35811015]; S-butyl-DL-homocysteine (S,R)-sulfoximine [PMID 11641398, 17658243]; S-nitrosoglutathione [PMID 11514583]; SB 203580 [PMID 12482858, 13679210, 14695184, 17082639, 20152896, 20600219 and 3 more]; SB-202190 [PMID 12213806, 12482858].
HIF1A is affected by SU5402 [PMID 15631803]; Salinomycin [PMID 19682730]; Shikonin [PMID 28684144]; Terpestacin [PMID 20554536]; Tiron [PMID 22648416]; Trolox [PMID 10866824, 17015263]; Tungsten carbide [PMID 23052192]; U0126 [PMID 11504687, 16499871, 18424783, 20452389, 20600219, 21984483 and 1 more]; Vanadium [PMID 16386771]; ZM 323881 [PMID 16499871]; Zinc deficiency [PMID 11739637, 16330433, 16579968, 16973622]; acetaldehyde [PMID 35504338]; acrolein [PMID 32699268, 32845096]; actinomycin D [PMID 12479793, 19958256]; adenosine [PMID 20067761]; aflatoxin B1 [PMID 20106945, 27153756]; all-trans-retinoic acid [PMID 19285840, 25614230, 33167477]; alpha-pinene [PMID 32699268]; alpinumisoflavone [PMID 19091749]; alvespimycin [PMID 27899277, 37586545]; amiodarone [PMID 35641671]; ammonium chloride [PMID 35504338]; amphotericin B [PMID 16189267]; andrographolide [PMID 21134392, 27297870, 28651835, 29165873]; anthra[1,9-cd]pyrazol-6(2H)-one [PMID 20152896, 28651835].
HIF1A is affected by anthracen-2-amine [PMID 19502547]; antimycin A [PMID 35430258]; apigenin [PMID 15947208, 19958256, 20153296, 35513012, 37348668]; apocynin [PMID 23144690]; aristolochic acid A [PMID 33212167]; arsenite(3-) [PMID 14604972, 14971644, 20835880, 22447124, 32406909]; azaspiracid [PMID 28939011]; bafilomycin A1 [PMID 25981168]; baicalein [PMID 37348668]; benzene [PMID 33064461]; benzo[a]pyrene [PMID 17690111, 20228066, 20624995, 26350169, 32234424, 34999049 and 2 more]; benzo[b]fluoranthene [PMID 17690111, 19502547]; betulin [PMID 26540049, 33181113]; betulinic acid [PMID 26540049, 33181113]; bilirubin IXalpha [PMID 27297870]; bis(2-chloroethyl) sulfide [PMID 26082309]; bisphenol A [PMID 15147973, 25047013, 28721559, 28964603, 31726260, 33221593 and 2 more]; bortezomib [PMID 16061869]; bruceine D [PMID 34900531]; bucladesine [PMID 18591213]; busulfan [PMID 35641671]; cadmium atom [PMID 10866824, 22884995, 29408318, 29741670, 32917723, 35504338]; cadmium dichloride [PMID 11090055, 14980978, 20580663, 21984483, 23811327, 25596134 and 2 more]; calcidiol [PMID 34255241]; calycosin [PMID 21309574, 37348668].
HIF1A is affected by calycosin-7-O-beta-D-glucoside [PMID 21309574, 37348668]; cannabidiol [PMID 34302491]; capsaicin [PMID 12242509]; carvone [PMID 37059214]; cerium [PMID 35641671]; chelator [PMID 30911355]; chetomin [PMID 19744167]; chloroacetaldehyde [PMID 25596134]; chloroquine [PMID 32060308]; chlorpyrifos [PMID 31509763]; chromium atom [PMID 16386771]; chromium(6+) [PMID 17382205, 19403854, 19616015, 23748240, 25448439, 36739042]; chrysin [PMID 37348668]; ciclopirox [PMID 15741220]; cidofovir anhydrous [PMID 25596134]; cisplatin [PMID 11090055, 17066447, 17498666, 20935474, 21674241, 25450742 and 4 more]; clodronic acid [PMID 25596134]; clofibrate [PMID 19528198]; cobalt atom [PMID 10866824, 11286986, 12606543, 15147973, 16386771, 16877034 and 5 more]; cobalt dichloride [PMID 10559391, 10939628, 11090055, 11886167, 12479793, 12595275 and 123 more]; cobalt(2+) sulfate [PMID 19502547]; cobalt(II) acetate [PMID 16357179]; cocaine [PMID 12629581]; concanamycin A [PMID 25981168]; copper(II) chloride [PMID 15741220, 19074761].
HIF1A is affected by copper(II) sulfate [PMID 25687434]; coumarin [PMID 32578917]; coumarin 460 [PMID 19502547]; crocidolite asbestos [PMID 18385176]; curcumin [PMID 16880289, 18682687, 20554536, 21397623, 26409325]; cycloheximide [PMID 11641398, 11739637, 19958256, 20524035, 22537771, 24188932 and 9 more]; cyclosporin A [PMID 16682453, 17066447, 22343435, 25562108, 25596134, 27989131]; deguelin [PMID 17764071, 18575727, 19139008, 22745725, 27899277]; delphinidin [PMID 18603805]; deoxynivalenol [PMID 34677630, 35307453]; desferrioxamine B [PMID 10866824, 11286986, 11514583, 14604972, 15089098, 15840558 and 23 more]; dexamethasone [PMID 19853017, 25047013]; diallyl trisulfide [PMID 28574600]; dibenz[a,h]anthracene [PMID 17690111, 19502547]; dibenziodolium [PMID 21687637, 21984483, 23144690]; dibenzo[a,l]pyrene [PMID 17690111]; diclofenac [PMID 12912967]; digitonin [PMID 34717917]; digitoxin [PMID 34717917]; digoxin [PMID 19647009]; dimethylarsinous acid [PMID 16507463]; dinophysistoxin 1 [PMID 28939011]; dioxygen [PMID 10646848, 10866824, 10939628, 10961998, 11090055, 11286986 and 154 more]; docosahexaenoic acid [PMID 19528198]; dodecahydro-closo-dodecaborate(2-) [PMID 24270971].
HIF1A is affected by dopamine [PMID 19410601]; dorsomorphin [PMID 29800573]; doxorubicin [PMID 17498666, 17531194, 17912235, 19714248, 29653124, 29803840 and 4 more]; ebselen [PMID 19374849]; edaravone [PMID 17889387]; ellagic acid [PMID 12002526]; epalrestat [PMID 28204799]; epoxomicin [PMID 25192544]; ethanol [PMID 29476730]; etoposide [PMID 33969609]; eugenol [PMID 20713136]; fenofibrate [PMID 25596134, 34520103]; fisetin [PMID 20153296]; flavanones [PMID 25446852]; flavone [PMID 20153296]; fluoranthene [PMID 17690111]; fluoxetine [PMID 37386098]; folic acid [PMID 26974319, 28624453, 29685624]; formaldehyde [PMID 35504338, 36116563]; formononetin [PMID 21309574, 37348668]; gadolinium atom [PMID 34878122]; galangin [PMID 17973296, 20153296]; galaxolide [PMID 34687775]; gallic acid [PMID 26530725]; garcinol [PMID 27481098].
HIF1A is affected by gefitinib [PMID 21544845]; geldanamycin [PMID 11980636, 12811834, 14726529, 15319539, 16432534, 37586545]; genistein [PMID 10939628]; glutathione [PMID 11641398, 16678800, 17658243]; glutathione disulfide [PMID 19374849]; hexadecanoic acid [PMID 30547786]; hydrogen peroxide [PMID 14695184, 15297373, 16507596, 18603805, 21179406, 25108166 and 2 more]; hydroxamic acid [PMID 27163855]; ibuprofen [PMID 12912967, 25596134]; idelalisib [PMID 34978009]; ifosfamide [PMID 25596134]; indoxyl sulfate [PMID 21863063]; ionomycin [PMID 20554536]; iron dichloride [PMID 19263519, 24188932]; iron(2+) sulfate (anhydrous) [PMID 16386771, 17973296]; iron(3+) sulfate [PMID 16877034]; iron(III) citrate [PMID 16527254, 17015263, 17364964]; iron(III) nitrilotriacetate [PMID 18385176]; kaempferol [PMID 20153296]; ketorolac [PMID 12912967]; lactacystin [PMID 11980636]; lapatinib [PMID 25981168, 32890875]; leflunomide [PMID 28988120]; lificiguat [PMID 11286986, 19640849, 19647009, 23108914, 24270971]; lipopolysaccharide [PMID 19339665, 19744167, 20067761, 21307008, 21355878, 22087807 and 2 more].
HIF1A is affected by luteolin [PMID 19958256, 20153296, 25448439]; lysophosphatidic acid [PMID 17919812, 22537771]; manganese(II) chloride [PMID 17175027, 17467022, 19074761, 19263519, 20152896]; melatonin [PMID 33962019]; mercury dichloride [PMID 11090055, 19502547]; metformin [PMID 32589349]; methyl methanesulfonate [PMID 23649840]; microcystin-LR [PMID 36115647]; minocycline [PMID 24292262]; motexafin gadolinium [PMID 16357179]; myricetin [PMID 19958256, 20153296, 22245592, 36116563]; nickel atom [PMID 11504687, 16386771, 16877034, 19403854, 21401309, 35504338]; nickel dichloride [PMID 10646848, 14729612, 16649251, 17312168, 18792914, 21828359 and 8 more]; nickel subsulfide [PMID 11978798, 14729612]; nickel sulfate [PMID 16288478, 16314067, 17382205, 18832182, 19074761, 20600219 and 2 more]; niclosamide [PMID 30779072, 36318118]; nitric oxide [PMID 16310922]; nitric oxide donor [PMID 20110409]; nitroprusside [PMID 11286986, 15465035, 28624453]; ochratoxin A [PMID 30876885]; okadaic acid [PMID 28939011]; oleic acid [PMID 30547786]; oligomycin [PMID 15840558]; ouabain [PMID 19647009]; oxybenzone [PMID 36581016].
HIF1A is affected by ozone [PMID 32699268, 32845096]; paclitaxel [PMID 34648812]; paeoniflorin [PMID 22269387]; paraquat [PMID 26781174, 35182771, 35641671, 36462643]; perfluorononanoic acid [PMID 35266797]; pevonedistat [PMID 35504338]; phenformin [PMID 26768367]; phenobarbital [PMID 23528251]; phorbol 13-acetate 12-myristate [PMID 11424089, 14695184]; pioglitazone [PMID 32589349]; polyphenol [PMID 22279137]; potassium chromate [PMID 17382205]; potassium dichromate [PMID 12213806]; prednisone [PMID 19502547]; propofol [PMID 36207479]; prostaglandin E2 [PMID 18832182, 20335389, 23526216, 30409902]; protoporphyrin [PMID 23624237]; quercetin [PMID 11424089, 12054621, 17364964, 17973296, 19729006, 19958256 and 5 more]; quinolone [PMID 26082309]; quinoxaline derivative [PMID 11933073]; razoxane [PMID 18385176]; reactive oxygen species [PMID 17015263, 21687637]; rifampicin [PMID 21127053]; romidepsin [PMID 21295294]; rotenone [PMID 12062197, 12376345, 15913578, 19091749, 19542490, 20546814 and 2 more].
HIF1A is affected by roxadustat [PMID 29741670]; scutellarin [PMID 25192544]; sevoflurane [PMID 35953652, 36207479]; silver molecular entity [PMID 29703973]; simvastatin [PMID 18356691]; sirolimus [PMID 15050414, 15297429, 15634505, 16682453, 17968710, 19640849 and 5 more]; sodium arsenate [PMID 16882884, 21795629, 36513130]; sodium arsenite [PMID 11641398, 12482858, 12760830, 15089098, 16678800, 19074761 and 12 more]; sodium dichromate [PMID 31152816]; sorafenib [PMID 26409325]; squalene [PMID 33219891]; stattic [PMID 29341321]; sulfasalazine [PMID 12808024, 19502547]; sulfonyldimethane [PMID 32562081]; sulforaphane [PMID 27993529]; sulindac [PMID 18924134]; sulprostone [PMID 20335389]; sunitinib [PMID 31533062]; tanespimycin [PMID 19802386]; tert-butyl hydroperoxide [PMID 35690295]; testosterone [PMID 21669218, 33359661]; tetraconazole [PMID 20143881]; tetraethylenepentamine [PMID 25687434, 26174737]; thymidine [PMID 15841086]; titanium dioxide [PMID 25406100, 28646487].
HIF1A is affected by topotecan [PMID 15930297, 20935474]; trabectedin [PMID 36396105]; triamterene [PMID 19502547]; trifluoperazine [PMID 18822394]; troglitazone [PMID 20846491]; ubiquinone-0 [PMID 36847822]; urethane [PMID 28818685]; valproic acid [PMID 25979313, 29154799]; vemurafenib [PMID 26684239]; volatile organic compound [PMID 32699268]; vorinostat [PMID 19509267, 20554536, 27163855]; warfarin [PMID 36162953]; wortmannin [PMID 11424089, 13679210, 14726529, 15050414, 16499871, 18927491 and 4 more]; zinc acetate [PMID 16357179]; zinc dichloride [PMID 11090055, 11739637, 16579968, 19714248]; zinc protoporphyrin [PMID 17066447].
HIF1A is in a complex with ACE; AGT; AGTR1; APEX1 [PMID 15735682]; ARNT [PMID 8663540, 14681455, 23033253, 27721191, 30429208]; ATG9A; BNIP3L; CD36; CDH1; COL13A1; COL7A1; CREBBP; CXCL8; DDIT4; ECE1; EDN1; EP300; EPO; FTL; G3BP1; GAPDH; GPR68; HDAC1; HIF1AN; HIPK2.
HIF1A is in a complex with HMMR-AS1; HSP90AB1; LDHA; MIR21; MME; NMBR; NOD2; P4HA1; RORA; SIRT1; SORL1; STAT3 [PMID 15735682]; STC2; TP53; VEGFA; VHL [PMID 12004076, 14556007]; XBP1.